Curated chemical-gene interactions, Comparative Toxicogenomics Database
Organism: Bos taurus

Interactions in context:
- the compound inhibits the reaction [Colforsin results in increased expression of ADAMTS1 mRNA] (PMID 24784705)
- the compound inhibits the reaction [Colforsin results in increased expression of CTSV mRNA] (PMID 24784705)
- the compound inhibits the reaction [Colforsin results in increased expression of MMP1 mRNA] (PMID 24784705)
- the compound inhibits the reaction [Colforsin results in increased expression of MMP9 mRNA] (PMID 24784705)
- the compound inhibits the reaction [Colforsin results in increased expression of PGR mRNA] (PMID 24784705)
- the compound inhibits the reaction [Colforsin results in increased expression of TNFAIP6 mRNA] (PMID 24784705)
- the compound inhibits the reaction [Colforsin results in increased expression of VEGFA mRNA] (PMID 24784705)

Compound: plerixafor (MeSH C088327)
